Homer1 (MGI:MGI:1347345)
GO-CAM causal activity model. Organism: Mus musculus.

Annotated activities:
- Homer1 acts causally upstream of or within skeletal muscle contraction [mutant phenotype: PMID 18268005]
- Homer1 acts causally upstream of or within G protein-coupled glutamate receptor signaling pathway [author statement supported by traceable reference: PMID 9808458]
- Homer1 acts causally upstream of or within skeletal muscle fiber development [mutant phenotype: PMID 18268005]
- Homer1 acts causally upstream of or within behavioral response to cocaine [mutant phenotype: PMID 15294147]
- Homer1 acts causally upstream of or within positive regulation of calcium ion transport [mutant phenotype: PMID 18268005]
- Homer1 has protein binding; input Trpc1 [physical interaction: PMID 18268005]
- Homer1 has protein binding; input Grm1 [physical interaction: PMID 15579147]
- Homer1 has protein binding; input Itpr1 [physical interaction: PMID 15579147]
- Homer1 has protein binding; input Plcb4 [physical interaction: PMID 15579147]
- Homer1 has protein binding; input Grm5 [physical interaction: PMID 12176012]
- Homer1 has protein binding; input Grid2 [physical interaction: PMID 15579147]
Other statements:
- Homer1 (located in Z disc (part of skeletal musculature)) [direct assay: PMID 18268005]
- Homer1 (located in apical part of cell (part of pancreatic acinus; part of pancreatic acinar cell)) [direct assay: PMID 12860966]
- Homer1 (located in axon) [direct assay: PMID 23791195]
- Homer1 (located in costamere) [direct assay: PMID 18268005]
- Homer1 (located in cytoplasm) [direct assay: PMID 12176012]
- Homer1 (located in membrane) [direct assay: PMID 15579147]
- Homer1 (located in plasma membrane) [direct assay: PMID 12176012]
- Homer1 (located in postsynapse) [direct assay: PMID 24554721]